RHEA:13693: trimethylsulfonium--tetrahydrofolate N-methyltransferase

Enzyme classification: EC 2.1.1.19, trimethylsulfonium--tetrahydrofolate N-methyltransferase
Equation: trimethylsulfonium + (6S)-5,6,7,8-tetrahydrofolate = dimethyl sulfide + (6S)-5-methyl-5,6,7,8-tetrahydrofolate + H(+)
Left side:
- trimethylsulfonium: CHEBI:17434; formula C3H9S, charge 1; SMILES C[S+](C)C
- (6S)-5,6,7,8-tetrahydrofolate [(6S)-5,6,7,8-tetrahydrofolate(2−)]: CHEBI:57453; formula C19H21N7O6, charge -2; SMILES Nc1nc2c(c(=O)[nH]1)N[C@@H](CNc1ccc(C(=O)N[C@@H](CCC(=O)[O-])C(=O)[O-])cc1)CN2
Right side:
- dimethyl sulfide: CHEBI:17437; formula C2H6S, charge 0; SMILES CSC
- (6S)-5-methyl-5,6,7,8-tetrahydrofolate [(6S)-5-methyltetrahydrofolate(2−)]: CHEBI:18608; formula C20H23N7O6, charge -2; SMILES CN1c2c(nc(N)[nH]c2=O)NC[C@@H]1CNc1ccc(C(=O)N[C@@H](CCC(=O)[O-])C(=O)[O-])cc1
- H(+) [hydron]: CHEBI:15378; formula H, charge 1; SMILES [H+]
Reaction SMILES (left to right): C[S+](C)C.NC1=NC2=C(N[C@@H](CNC3=CC=C(C(=O)N[C@@H](CCC(=O)[O-])C(=O)[O-])C=C3)CN2)C(=O)N1>>CSC.CN1C2=C(N=C(N)NC2=O)NC[C@@H]1CNC1=CC=C(C(=O)N[C@@H](CCC(=O)[O-])C(=O)[O-])C=C1.[H+]
Status: approved, chemically balanced.
Gene Ontology function: GO:0047147 trimethylsulfonium-tetrahydrofolate N-methyltransferase activity
Cross-references: MetaCyc 2.1.1.19-RXN; KEGG R02573

Literature: PMID:6023571
